Reaction: hydrogencarbonate (MNXM1094693) [side 1] + coproporphyrin I (MNXM167473) [side 2] = hydrogencarbonate (MNXM1094693) [side 2] + coproporphyrin I (MNXM167473) [side 1]
Mass and charge balanced. Transport between compartments.
Compounds:
- hydrogencarbonate (MNXM1094693; chebi:17544), CHO3, charge -1, SMILES [H]OC(=O)[O-]
- coproporphyrin I (MNXM167473; chebi:167478), C36H34N4O8, charge -4, SMILES CC1=C2/C=C3\N=C(/C=C4\N/C(=C\C5=N/C(=C\C(=C1CCC(=O)[O-])N2)C(C)=C5CCC(=O)[O-])C(C)=C4CCC(=O)[O-])C(C)=C3CCC(=O)[O-]

The same reaction in each source database:
- BiGG: Bicarbonate [extracellular] + Coproporphyrin I [cytosol] = Bicarbonate [cytosol] + Coproporphyrin I [extracellular]
- VMH: Bicarbonate [cytosol] + Coproporphyrin I [extracellular] => Bicarbonate [extracellular] + Coproporphyrin I [cytosol]

Names: Transport by OATP1B Carriers into Extracellular Space

Source identifiers: BiGG C05769te3, VMH C05769te3
MetaNetX MNXR154958
